MNXR204889: reaction in the MetaNetX namespace

Reaction: Galactan (ECMDB21653) (MNXM1563979) [side 1] = Galactan (ECMDB21653) (MNXM1563979) [side 2]
Mass and charge balanced. Transport between compartments.
Compounds:
- Galactan (ECMDB21653) (MNXM1563979; vmhM:galactan), C12H20O11*2, charge 0, SMILES [*]O[C@@H]1O[C@H](CO)[C@H](O[C@@H]2O[C@H](CO)[C@H](O[*])[C@H](O)[C@H]2O)[C@H](O)[C@H]1O

The same reaction in each source database:
- VMH GALACTANtex: Galactan (ECMDB21653) [extracellular] => Galactan (ECMDB21653) [periplasm]
